1-hexadecanoyl-2-(9Z-octadecenoyl)-sn-glycerol + hexadecanoyl-CoA = 1,3-dihexadecanoyl-2-(9Z-octadecenoyl)glycerol + CoA
Rhea reaction RHEA:38299

Left side:
- 1-hexadecanoyl-2-(9Z-octadecenoyl)-sn-glycerol [1-palmitoyl-2-oleoyl-sn-glycerol]: CHEBI:75466; formula C37H70O5, charge 0; SMILES CCCCCCCC/C=C\CCCCCCCC(=O)O[C@@H](CO)COC(=O)CCCCCCCCCCCCCCC
- hexadecanoyl-CoA [palmitoyl-CoA(4−)]: CHEBI:57379; formula C37H62N7O17P3S, charge -4; SMILES CCCCCCCCCCCCCCCC(=O)SCCNC(=O)CCNC(=O)[C@H](O)C(C)(C)COP(=O)([O-])OP(=O)([O-])OC[C@H]1O[C@@H](n2cnc3c(N)ncnc32)[C@H](O)[C@@H]1OP(=O)([O-])[O-]
Right side:
- 1,3-dihexadecanoyl-2-(9Z-octadecenoyl)glycerol [1,3-dipalmitoyl-2-oleoylglycerol]: CHEBI:75688; formula C53H100O6, charge 0; SMILES CCCCCCCC/C=C\CCCCCCCC(=O)OC(COC(=O)CCCCCCCCCCCCCCC)COC(=O)CCCCCCCCCCCCCCC
- CoA [coenzyme A(4−)]: CHEBI:57287; formula C21H32N7O16P3S, charge -4; SMILES CC(C)(COP(=O)([O-])OP(=O)([O-])OC[C@H]1O[C@@H](n2cnc3c(N)ncnc32)[C@H](O)[C@@H]1OP(=O)([O-])[O-])[C@@H](O)C(=O)NCCC(=O)NCCS
Reaction SMILES (left to right): CCCCCCCC/C=C\CCCCCCCC(=O)O[C@@H](CO)COC(=O)CCCCCCCCCCCCCCC.CCCCCCCCCCCCCCCC(=O)SCCNC(=O)CCNC(=O)[C@H](O)C(C)(C)COP(=O)([O-])OP(=O)([O-])OC[C@H]1O[C@@H](N2C=NC3=C2N=CN=C3N)[C@H](O)[C@@H]1OP(=O)([O-])[O-]>>CCCCCCCC/C=C\CCCCCCCC(=O)OC(COC(=O)CCCCCCCCCCCCCCC)COC(=O)CCCCCCCCCCCCCCC.CC(C)(COP(=O)([O-])OP(=O)([O-])OC[C@H]1O[C@@H](N2C=NC3=C2N=CN=C3N)[C@H](O)[C@@H]1OP(=O)([O-])[O-])[C@@H](O)C(=O)NCCC(=O)NCCS
Status: approved, chemically balanced.
Gene Ontology function: GO:0004144 diacylglycerol O-acyltransferase activity
Specific form of: an acyl-CoA + a 1,2-diacyl-sn-glycerol = a triacyl-sn-glycerol + CoA (RHEA:10868)

Enzymes curated in Swiss-Prot (1 proteins, 1 organisms):
- Homo sapiens (Human): MOGAT3, 2-acylglycerol O-acyltransferase 3 (Q86VF5; physiological direction left-to-right; experimental; PMID:12618427)

Literature: PMID:12618427
